EC 1.1.1.432: 6-dehydroglucose reductase

Reaction catalysed:
- D-glucose + NADP(+) = 6-dehydro-D-glucose + NADPH + H(+)
Other names: D-glucose 6-dehydrogenase
Comments:
- The enzyme, characterized from alphaproteobacteria, is involved in a D-sulfoquinovose degradation pathway.
Class: Oxidoreductases (EC 1.-.-.-) > Acting on the CH-OH group of donors (EC 1.1.-.-) > With NAD(+) or NADP(+) as acceptor (EC 1.1.1.-)
Rhea reactions: D-glucose + NADP(+) = 6-dehydro-D-glucose + NADPH + H(+) (RHEA:70779)

Swiss-Prot proteins (2 in 2 organisms):
- Agrobacterium fabrum (strain C58 / ATCC 33970) (Agrobacterium tumefaciens (strain C58)): smoB (A9CEY6)
- Novosphingobium aromaticivorans (strain ATCC 700278 / DSM 12444 / CCUG 56034 / CIP 105152 / NBRC 16084 / F199): squF (Q2G5J3)
